Cyproheptadine H1 Antihistamine Smooth Muscle Relaxation Action Pathway (SMP0174891, PW176577)

Organism: Homo sapiens
Category: Metabolite Pathway / Drug Action

Summary
Cyproheptadine is an ethanolamine class H1 antihistamine used to treat insomnia and allergy symptoms such as hay fever and hives. It is also used with pyridoxine in the treatment of nausea and vomiting in pregnancy. H1-antihistamines interfere with the agonist action of histamine at the H1 receptor and are administered to attenuate inflammatory process in order to treat conditions such as allergic rhinitis, allergic conjunctivitis, and urticaria. H1-antihistamines act on H1 receptors in T-cells to inhibit the immune response, in blood vessels to constrict dilated blood vessels, and in smooth muscles of lungs and intestines to relax those muscles. Allergies causes blood vessel dilation which causes swelling (edema) and fluid leakage. Cyproheptadine also inhibits the H1 histamine receptor on bronchiole smooth muscle myocytes. This normally activates the Gq signalling cascade which activates phospholipase C which catalyzes the production of Inositol 1,4,5-trisphosphate (IP3) and Diacylglycerol (DAG). Because of the inhibition, IP3 doesn't activate the release of calcium from the sarcoplasmic reticulum, and DAG doesn't activate the release of calcium into the cytosol of the endothelial cell. This causes a low concentration of calcium in the cytosol, and it, therefore, cannot bind to calmodulin.Calcium bound calmodulin is required for the activation of myosin light chain kinase. This prevents the phosphorylation of myosin light chain 3, causing an accumulation of myosin light chain 3. This causes muscle relaxation, opening up the bronchioles in the lungs, making breathing easier.

Proteins
Protein kinase C alpha type (PRKCA, P17252); Myosin light chain kinase, smooth muscle (MYLK, Q15746); Histamine H1 receptor (HRH1, P35367); Voltage-dependent P/Q-type calcium channel subunit alpha-1A (CACNA1A, O00555); Voltage-dependent L-type calcium channel subunit beta-1 (CACNB1, Q02641); Voltage-dependent calcium channel subunit alpha-2/delta-2 (CACNA2D2, Q9NY47); Inositol 1,4,5-trisphosphate receptor type 1 (ITPR1, Q14643); Myosin light chain 3 (MYL3, P08590); Calmodulin-1 (CALM1, P0DP23); Phospholipase; Calmodulin; Kinase

Genes in the diagram
GNAQ, PLCB1, PPP1CB

Compounds and other labels in the diagram
Calcium; Cyproheptadine; diacylglycerol; Histamine; Inhibition; Inositol 1,4,5-trisphosphate; Magnesium; Manganese; Phosphatidylinositol 4,5-bisphosphate; Protein

References
PMID 29126136, PMID 17139284, PMID 17016423, PMID 6387510, PMID 6385987, PMID 7925473, PMID 12508121, PMID 3417683, PMID 3357795, PMID 2789520, PMID 11118617, PMID 10760467, PMID 9628581, PMID 10198165, PMID 8575746, PMID 9160829